MNXR192833: rhamnogalacturonan I galactosyltransferase

Reaction: UDP (MNXM1102128) + a beta-D-galactosyl-(1->4)-[rhamnogalacturonan backbone] (MNXM1134923) + H(+) (MNXM1) = UDP-alpha-D-galactose (MNXM1104754) + a rhamnogalacturonan I backbone (MNXM1134755)
Mass and charge balanced.
Compounds:
- UDP (MNXM1102128; chebi:58223), C9H11N2O12P2, charge -3, SMILES O=C1C=CN([C@@H]2O[C@H](COP(=O)([O-])OP(=O)([O-])[O-])[C@@H](O)[C@H]2O)C(=O)N1
- a beta-D-galactosyl-(1->4)-[rhamnogalacturonan backbone] (MNXM1134923; metacycM:bDGal-14-RGI), C36H54O30*2, charge -2, SMILES [*]O[C@@H]1O[C@@H](C)[C@H](O)[C@@H](O)[C@H]1O[C@H]1O[C@H](C(=O)[O-])[C@H](O[C@@H]2O[C@@H](C)[C@H](O[C@H]3O[C@H](C(=O)[O-])[C@H](O[C@@H]4O[C@@H](C)[C@H](O[*])[C@@H](O)[C@H]4O)[C@H](O)[C@H]3O)[C@@H](O)[C@H]2O[C@@H]2O[C@H](CO)[C@H](O)[C@H](O)[C@H]2O)[C@H](O)[C@H]1O
- H(+) (MNXM1; mnx:PROTON), H, charge 1, SMILES [H+]
- UDP-alpha-D-galactose (MNXM1104754; chebi:66914), C15H22N2O17P2, charge -2, SMILES O=C1C=CN([C@@H]2O[C@H](COP(=O)([O-])OP(=O)([O-])O[C@H]3O[C@H](CO)[C@H](O)[C@H](O)[C@H]3O)[C@@H](O)[C@H]2O)C(=O)N1
- a rhamnogalacturonan I backbone (MNXM1134755; metacycM:Rhamnogalacturonan-Backbone), C30H44O25*2, charge -2, SMILES [*]O[C@@H]1O[C@@H](C)[C@H](O)[C@@H](O)[C@H]1O[C@H]1O[C@H](C(=O)[O-])[C@H](O[C@@H]2O[C@@H](C)[C@H](O[C@H]3O[C@H](C(=O)[O-])[C@H](O[C@@H]4O[C@@H](C)[C@H](O[*])[C@@H](O)[C@H]4O)[C@H](O)[C@H]3O)[C@@H](O)[C@H]2O)[C@H](O)[C@H]1O
EC numbers: 2.4.1.375 (rhamnogalacturonan I galactosyltransferase)

The same reaction in each source database:
- MetaCyc RXN-21050: UDP-alpha-D-galactose + a rhamnogalacturonan I backbone => UDP + a beta-D-galactosyl-(1->4)-[rhamnogalacturonan backbone] + H+
